MNXR175345: Carnosine synthase

Reaction: L-histidine (MNXM1107769) + beta-alanine (MNXM144) + ATP (MNXM3) = H(+) (MNXM1) + ADP (MNXM40333) + carnosine (MNXM726951) + phosphate (MNXM9)
Mass and charge balanced.
EC numbers: 6.3.2.11 (carnosine synthase)

The same reaction in each source database:
- BiGG CARNS1 (Carnosine synthase): ADP C10H12N5O10P2 + H+ + Phosphate + L-Carnosine = Beta-Alanine + ATP C10H12N5O13P3 + L-Histidine
- KEGG R01164 (L-histidine:beta-alanine ligase (ADP-forming)): ATP + L-Histidine + beta-Alanine <=> ADP + Orthophosphate + Carnosine
- MetaCyc CARNOSINE-SYNTHASE-RXN: beta-alanine + L-histidine + ATP => H+ + carnosine + ADP + phosphate
- Rhea 19297: beta-alanine + L-histidine + ATP = carnosine + ADP + phosphate + H(+)
- ModelSEED rxn19261 (carnosine-homocarnosine synthetase; CARNOSINE-SYNTHASE-RXN.c; L-histidine:beta-alanine ligase (ADP-forming); L-histidine:beta-alanine ligase (AMP-forming) (incorrect); carnosine synthase; carnosine synthetase; carnosine-anserine synthetase; homocarnosine-carnosine synthetase): ATP + beta-Alanine + L-Histidine = ADP + Phosphate + H+ + Carnosine
